Heme O biosynthesis in Vibrio vulnificus (strain YJ016)

Class: Porphyrin-containing compound metabolism

Sub-pathway: heme O from protoheme
Step 1 of 1: Protoheme IX farnesyltransferase, gene cyoE (VVA1108), UniProt Q7MDC8, EC 2.5.1.141
  heme b + (2E,6E)-farnesyl diphosphate + H2O = Fe(II)-heme o + diphosphate [RHEA:28070]
  Location: Cell inner membrane; Multi-pass membrane protein
  Function: Converts heme B (protoheme IX) to heme O by substitution of the vinyl group on carbon 2 of heme B porphyrin ring with a hydroxyethyl farnesyl side group.
  Evidence for the pathway: by sequence model
